Leukotriene C4 (cpd01465) in ModelSEED biochemistry

formula C30H45N3O9S, charge -2, mass 623.0; SMILES CCCCC/C=C\C/C=C\C=C\C=C\[C@@H](SC[C@H](NC(=O)CC[C@H]([NH3+])C(=O)[O-])C(=O)NCC(=O)[O-])[C@@H](O)CCCC(=O)[O-]; InChIKey GWNVDXQDILPJIG-NXOLIXFESA-L

Synonyms: (5S,6R,7E,9E,11Z,14Z)-6-({(2R)-2-{[(4S)-4-azaniumyl-4-carboxylatobutanoyl]amino}-3-[(carboxylatomethyl)amino]-3-oxopropyl}sulfanyl)-5-hydroxyicosa-7,9,11,14-tetraenoate; LTC4; leukotriene C4 dianion; leukotriene-C4

KEGG C02166; MetaCyc LEUKOTRIENE-C4; ChEBI 57973; BiGG leuktrC4

Formed in:
- GSH + LTA4 <=> Leukotriene C4 (rxn02194, EC 4.4.1.20)
- H2O [inside] + ATP [inside] + Leukotriene C4 [inside] => ADP [inside] + Phosphate [inside] + H+ [inside] + Leukotriene C4 [outside] (rxn50914)
- H2O [inside] + ATP [inside] + Leukotriene C4 [outside] => ADP [inside] + Phosphate [inside] + H+ [inside] + Leukotriene C4 [inside] (rxn55987)
Consumed in:
- H2O + Leukotriene C4 <=> L-Glutamate + LTD4 (rxn02727, EC 2.3.2.2, 3.4.19.14)
- Leukotriene C4 + Amino acid <=> LTD4 + 5-L-Glutamyl amino acid (rxn11577, EC 2.3.2.2)
- Leukotriene C4 + Amino-Acids-20 <=> LTD4 + 5-L-GLUTAMYL-L-AMINO-ACID (rxn26969, EC 2.3.2.2)
- H2O + Leukotriene C4 <=> LTD4 + DL-Glutamate (rxn31675, EC 2.3.2.2)
- H2O + Leukotriene C4 <=> Glycine + LTF4 (rxn53009)